REE1 (SGD:S000003753)
GO-CAM causal activity model. Organism: Saccharomyces cerevisiae S288C.

Annotated activities:
- REE1 has no recorded molecular function [no data found: GO_REF:0000015]
- REE1 has no recorded biological process [no data found: GO_REF:0000015]
Other statements:
- REE1 (located in cytoplasm) [high throughput direct assay: PMID 14562095]